Compound: Leiocarposide
KEGG compound C10805

[Properties]
- Formula: C27H34O16
- Exact mass: 614.1847
- Mol weight: 614.55

[Cross-references]
- CAS: 71953-77-0
- PubChem: 12988
- ChEBI: 6403
- KNApSAcK: C00002659
- NIKKAJI: J138.385J
